Caption: Yeast cell cycle KEGG pathway and reconstructed network by three different algorithms. a) is the yeast cell cycle KEGG pathway; b) is the TNSI inferred graph; c) is the TimeDelay-ARACNE inferred graph; d) is the Banjo inferred graph. TSNI and Banjo are used with default settings reported in their manuals. TimeDelay-ARACNE better recover this yeast network topology than other algorithms. Here we represent true positives as straight connections, dotted lines are false positives, false negatives are not reported and considered in the tables of PPV and recall. Missing verse on the connection means that the algorithm recovers the wrong verse.
Paper: TimeDelay-ARACNE: Reverse engineering of gene networks from time-course data by an information theoretic approach. Pietro Zoppoli, et al. BMC Bioinformatics. 2010;11:154-154. PMC2862045, F3
Pathway figure: Yeast cell cycle KEGG pathway and reconstructed network by three different algorithms
